DUMP biosynthesis in Acidianus ambivalens (Desulfurolobus ambivalens)

Class: Pyrimidine metabolism

Sub-pathway: dUMP from dCTP (dUTP route)
Step 1 of 2: dCTP deaminase, gene dcd, UniProt Q02103, EC 3.5.4.13
  dCTP + H2O + H(+) = dUTP + NH4(+) [RHEA:22680]
  Function: Catalyzes the deamination of dCTP to dUTP.
  Evidence for the pathway: by sequence model
